Pathway figure: Preparative column was used to adsorb phenolic compounds present in red wine, and after alcohol evaporation, the concentrated residue was lyophilized to be finally sprayed in order to obtain the phenolic extract dry powder
Paper: Red Wine Extract Inhibits VEGF Secretion and Its Signaling Pathway in Retinal ARPE-19 Cells to Potentially Disrupt AMD. Clarisse Cornebise, et al. Molecules. 2020 Dec;25(23):5564. PMC7731402, Figure 1

Caption: A preparative column was used to adsorb phenolic compounds present in red wine, and after alcohol evaporation, the concentrated residue was lyophilized to be finally sprayed in order to obtain the phenolic extract dry powder.
